BRCA1 (part 1 of 2)
Organism: Homo sapiens
Identifier: P38398
Protein name: Breast cancer type 1 susceptibility protein

Regulation collected from pathway and interaction resources:
1. BARD1 (BRCA1-associated RING domain protein 1) activates BRCA1 [BioGRID, DIP, HINT, HPRD, InnateDB, IntAct, Lit-BM-17, SIGNOR, SPIKE, Wang; PMID 10635334, 11526114, 11773071, 11925436, 12431996, 14647430, 15855157, 16489000, 21901007, 25823446, 26350354, 26490435, 27239795, 28262780, 29355525, 34726323, 35203293, 9342365, 9798686, 10026184, 17873885, 19369211, 22110403, 9788437, 10477523, 11257228, 11278247, 11498787, 11504724, 11573085, 11927591, 12419249, 12438698, 12485996, 12732733, 12890688, 12951069, 14636569, 14638690, 15184379, 15265711, 16403807, 18493658, 19117993, 19916563, 20215511, 20351172, 23680151, 25184681, 27977889, 28948225, 29367421, 32092106, 33589814, 33961781, 34321665, 34591612, 8944023, 11301010, 12700228, 15159397, 16391231, 17525341, 17664283, 18936166, 19176389, 20060929, 20681793, 23086937, 23416467, 24085845, 24289923, 24695549, 25252691, 25634209, 25652403, 9738006, 20029420, 18369654, 16713569]
2. ATM (Serine-protein kinase ATM) activates (majority of sources) or inhibits BRCA1 [ACSN, BEL-Large-Corpus, Cui2007, HINT, HPRD, HPRD-phos, InnateDB, Kinexus, NetworKIN, PhosphoPoint, PhosphoSite, REACH, SIGNOR, SPIKE, Sparser, Wang, dbPTM, iPTMnet, phosphoELM; PMID 11877377, 12607003, 15459660, 15964794, 16163361, 17303408, 23847781, 10550055, 10608806, 10866324, 11016625, 11114888, 11278964, 19651622, 20068231, 12183412, 12427729, 15159397, 17570479, 10373534, 11313470, 19622773, 21706030, 25939603, 26320175, 26745677, 28035057, 34301763, 15212693, 16085488, 16822724, 18765304, 19683496, 19996295, 20952512, 21203981, 22743550, 23704879, 23802008, 24746700, 26383678, 27126972, 27170701, 30197789, 12024016, 12919958, 17525332]
3. CHEK2 (Serine/threonine-protein kinase Chk2) activates BRCA1 [ACSN, BioGRID, Cui2007, HINT, HPRD, HPRD-phos, PhosphoNetworks, PhosphoPoint, PhosphoSite, REACH, RLIMS-P, Reactome, SIGNOR, SPIKE, Sparser, Wang, dbPTM, iPTMnet, phosphoELM; PMID 15459660, 15810020, 17464182, 18566216, 12049740, 10724175, 12438214, 17380128, 17525332, 18804494, 28430840, 12111733, 14701743, 33397362, 11376695, 15485917, 16822724, 17118344, 17603999, 20860841, 20952512, 22193408, 22743550, 22921572, 22941656, 23388117, 24069304, 24348208, 24492479, 24986639, 25659039, 26383678, 27170701, 30327455, 32046255, 32185139, 32257107, 33322746, 34301763, 34998176, 16713569, 20364141]
4. ATR (Serine/threonine-protein kinase ATR) activates BRCA1 [ACSN, Cui2007, HINT, HPRD, HPRD-phos, Kinexus, PhosphoPoint, PhosphoSite, REACH, RLIMS-P, SIGNOR, SPIKE, Sparser, Wang, dbPTM, iPTMnet, phosphoELM; PMID 11877377, 15459660, 15798197, 17102137, 17116885, 17296725, 17384638, 17582221, 18677104, 19282663, 19622404, 19793801, 11016625, 11114888, 11278964, 17376433, 20068231, 10550055, 10866324, 12183412, 15159397, 17531442, 34610268, 16322207, 16522651, 20860841, 23346553, 24746700, 25879655, 26927092, 27126972, 32585979, 34301763, 23422745, 12773400, 17478428, 20936109, 16713569, 17525332]
5. UBE2D3 (Ubiquitin-conjugating enzyme E2 D3) activates BRCA1 [BioGRID, HINT, HPRD, Lit-BM-17, SPIKE; PMID 16628214, 11927591, 12438698, 15367667, 15886201, 15905410, 16543155, 16818604, 17283126, 17392432, 19712108, 20351172, 21113135, 21531767, 21532592, 21756275, 21965653, 22863316, 23246971, 25355358, 28415827, 28564596, 29180510, 32092106, 32726637, 33589814, 34321665, 37633270, 12732733, 17349954, 18369654, 16713569]
6. RBBP8 (DNA endonuclease RBBP8) activates or inhibits BRCA1 [BioGRID, Cui2007, HINT, HPRD, IntAct, LMPID, Lit-BM-17, SIGNOR, SPIKE, Wang; PMID 15485915, 25310973, 10196224, 10764811, 11739404, 16101277, 16818604, 17525340, 18285836, 19369211, 19452558, 34591612, 9738006, 9811458, 14578343, 10910365, 11689934, 16843262, 17525342, 20351172, 21908405, 23416467, 24085845, 25184681, 25252691, 25659039, 26387952, 24832651, 16713569, 19442256]
7. BRIP1 (Fanconi anemia group J protein) activates BRCA1 [BioGRID, DOMINO, HINT, HPRD, IntAct, LMPID, Lit-BM-17, SIGNOR, SPIKE; PMID 18717574, 22032289, 28911102, 14576432, 11301010, 11877378, 14576433, 15125843, 15133502, 15242590, 17525340, 17581638, 18285836, 19369211, 19452558, 21240188, 22792074, 34591612, 15133503, 14578343, 17525341, 17525342, 17596542, 20173781, 20681793, 25184681, 27399284, 16713569, 18369654]
8. ABRAXAS1 (BRCA1-A complex subunit Abraxas 1) activates BRCA1 [BioGRID, HINT, HPRD, IntAct, LMPID, Lit-BM-17, SIGNOR, SPIKE; PMID 37198153, 17525340, 17643121, 17643122, 19261746, 26778126, 34591612, 19261748, 19261749, 19305427, 21282113, 22357538, 23416467, 25184681]
9. CDK1 (Cyclin-dependent kinase 1) activates BRCA1 [HINT, HPRD, NetworKIN, PhosphoPoint, PhosphoSite, REACH, RLIMS-P, SIGNOR, SPIKE, Sparser, iPTMnet, phosphoELM; PMID 31270457, 9244350, 17570479, 32193285, 10550055, 19683496, 21706030, 26719576, 26745677, 32669350, 16713569]
10. CDK2 (Cyclin-dependent kinase 2) activates BRCA1 [BEL-Large-Corpus, BioGRID, HINT, HPRD, HPRD-phos, Kinexus, PhosphoPoint, PhosphoSite, REACH, SIGNOR, SPIKE, Sparser, Wang, iPTMnet, phosphoELM; PMID 8764100, 10373534, 31270457, 9244350, 10550055, 15212693, 19683496, 26719576, 32669350, 16713569]
11. AKT1 (RAC-alpha serine/threonine-protein kinase) activates BRCA1 [BioGRID, ELM, HINT, HPRD, HPRD-phos, NetworKIN, PhosphoPoint, PhosphoSite, REACH, SIGNOR, Sparser, Wang, iPTMnet, phosphoELM; PMID 10542266, 21242970, 17428466, 19074868, 20085797, 17570479, 20832017, 32311593]
12. AURKA (Aurora kinase A) activates BRCA1 [HINT, HPRD, HPRD-phos, PhosphoPoint, PhosphoSite, REACH, RLIMS-P, SIGNOR, SPIKE, Sparser, dbPTM, iPTMnet, phosphoELM; PMID 14990569, 22110403, 18026198, 20011137, 22340593, 22864622, 24775809, 34050264]
13. RAD50 (DNA repair protein RAD50) activates BRCA1 [HINT, Lit-BM-17, SIGNOR, SPIKE, Wang; PMID 10426999, 10783165, 11504724, 16260778, 16391231, 25084169, 25184681, 16713569]
14. UIMC1 (BRCA1-A complex subunit RAP80) activates BRCA1 [BioGRID, HINT, IntAct, SIGNOR, SPIKE; PMID 17621610, 17525340, 17643121, 19615732, 25252691, 34591612, 17525342, 17525341]
15. E2F1 (Transcription factor E2F1) activates BRCA1 [ACSN, DIP, HPRD, SPIKE; PMID 12909625, 12697828, 11278247, 9244350, 18319725, 18660752, 16713569]
16. ZNF350 (Zinc finger protein 350) acts on BRCA1 [BioGRID, HPRD, Lit-BM-17, SPIKE; PMID 30137214, 11090615, 16843262, 23991171, 14519192, 16713569]
17. BABAM1 (BRISC and BRCA1-A complex member 1) activates BRCA1 [HINT, SPIKE; PMID 19261746, 24667604, 34591612, 19261748, 19261749]
18. E2F4 (Transcription factor E2F4) activates (majority of sources) or inhibits BRCA1 [ACSN, HINT, HPRD, SPIKE, Wang; PMID 12909625, 16357170, 9244350, 16713569, 18319725]
19. H2AC20 (Histone H2A type 2-C) acts on BRCA1 [ACSN, HINT; PMID 19342239, 11927591, 19916563, 29180510, 37633270]
20. PALB2 (Partner and localizer of BRCA2) activates BRCA1 [BioGRID, HINT, IntAct, SIGNOR; PMID 28089683, 19369211, 22193777, 26649820, 28319063]
21. PPP1CA (Serine/threonine-protein phosphatase PP1-alpha catalytic subunit) inhibits BRCA1 [BioGRID, DEPOD, HINT, HPRD, LMPID, SIGNOR, SPIKE; PMID 25056273, 12438214, 17603999, 17511879, 29764992]
22. CDK4 (Cyclin-dependent kinase 4) inhibits BRCA1 [HINT, HPRD, PhosphoPoint, PhosphoSite, RLIMS-P, SIGNOR, SPIKE, iPTMnet; PMID 12509456, 17334399, 9244350, 16713569]
23. CHEK1 (Serine/threonine-protein kinase Chk1) acts on BRCA1 [HINT, HPRD, PhosphoSite, SPIKE, Sparser, phosphoELM; PMID 11836499, 17380128, 28430840, 28942358]
24. ATRIP (ATR-interacting protein) activates BRCA1 [HINT, LMPID, Lit-BM-17, SPIKE; PMID 24073851, 14578343, 17616665]
25. CCND1 (G1/S-specific cyclin-D1) acts on BRCA1 [HINT, HPRD, SIGNOR, SPIKE; PMID 17334399, 9244350, 16713569]
26. LMO4 (LIM domain transcription factor LMO4) inhibits BRCA1 [DIP, HPRD, Lit-BM-17, SPIKE, Wang; PMID 11751867, 12925972, 16713569]
27. MDC1 (Mediator of DNA damage checkpoint protein 1) inhibits (majority of sources) or activates BRCA1 [ACSN, HPRD, IntAct, SPIKE, Wang; PMID 18087291, 12607005, 17525332]
28. ABL1 (Tyrosine-protein kinase ABL1) acts on BRCA1 [BioGRID, DOMINO, HINT, HPRD, Lit-BM-17, PhosphoPoint; PMID 17352427, 12024016]
29. BAP1 (Ubiquitin carboxyl-terminal hydrolase BAP1) activates BRCA1 [HPRD, Lit-BM-17, SPIKE, Wang; PMID 9528852, 16713569]
30. CSNK2A1 (Casein kinase II subunit alpha) acts on BRCA1 [HPRD, PhosphoPoint, PhosphoSite, SIGNOR, SPIKE, iPTMnet; PMID 10403822, 16713569]
31. CSNK2B (Casein kinase II subunit beta) acts on BRCA1 [HPRD, Lit-BM-17, PhosphoSite, SIGNOR, SPIKE, iPTMnet; PMID 10403822, 16713569]
32. E2F6 (Transcription factor E2F6) inhibits BRCA1 [ACSN, SPIKE, Wang; PMID 12909625, 18319725]
33. EZH2 (Histone-lysine N-methyltransferase EZH2) inhibits (majority of sources) or activates BRCA1 [REACH, SPIKE, Wang; PMID 19079346, 20574448]
34. HERC2 (E3 ubiquitin-protein ligase HERC2) inhibits BRCA1 [BioGRID, SIGNOR; PMID 25480944, 20631078]
35. JAK1 (Tyrosine-protein kinase JAK1) acts on BRCA1 [HPRD, PhosphoPoint, SPIKE; PMID 11163768, 16713569]
36. JAK2 (Tyrosine-protein kinase JAK2) acts on BRCA1 [HPRD, PhosphoPoint, SPIKE; PMID 11163768, 16713569]
37. MAP3K3 (Mitogen-activated protein kinase kinase kinase 3) acts on BRCA1 [HPRD, Lit-BM-17, PhosphoPoint, SPIKE; PMID 15205325, 16713569]
38. PLK1 (Serine/threonine-protein kinase PLK1) acts on BRCA1 [BioGRID, PhosphoSite, REACH, RLIMS-P, Sparser, iPTMnet; PMID 25483079, 26745677]
39. POLR2K (DNA-directed RNA polymerases I, II, and III subunit RPABC4) inhibits BRCA1 [HPRD, SPIKE, Wang; PMID 10725406, 16713569]
40. SMAD3 (SMAD family member 3) inhibits BRCA1 [HPRD, NetPath, Wang; PMID 15735739, 19768112]
41. BIRC6+RPS27A complex activates BRCA1 [SIGNOR; PMID 34199813]
42. BIRC6+UBA52 complex activates BRCA1 [SIGNOR; PMID 34199813]
43. BIRC6+UBB complex activates BRCA1 [SIGNOR; PMID 34199813]
44. BIRC6+UBC complex activates BRCA1 [SIGNOR; PMID 34199813]
45. CASP3 (Caspase-3) inhibits BRCA1 [HPRD, HPRD-phos, SIGNOR; PMID 12149654]
46. CASP3 complex inhibits BRCA1 [SIGNOR; PMID 12149654]
47. CCNA2+CDK2 complex activates BRCA1 [SPIKE; PMID 18285803]
48. CCNB1+CDK1 complex activates BRCA1 [SPIKE; PMID 19683496]
49. CCND1+CDK4 complex inhibits BRCA1 [SIGNOR; PMID 17334399]
50. CCNE1 (G1/S-specific cyclin-E1) activates BRCA1 [SPIKE, Wang; PMID 17525332]
51. CDK7 (Cyclin-dependent kinase 7) acts on BRCA1 [HPRD, PhosphoPoint; PMID 15282296]
52. CUL1+RBX1+SKP1 complex inhibits BRCA1 [SIGNOR; PMID 23086937]
53. ELAVL1 (ELAV-like protein 1) inhibits BRCA1 [SPIKE; PMID 19010922]
54. FBXO44 (F-box only protein 44) inhibits BRCA1 [SIGNOR; PMID 23086937]
55. FRK (Tyrosine-protein kinase FRK) activates BRCA1 [PhosphoSite, REACH, SIGNOR, Sparser, iPTMnet; PMID 29156836]
56. H2AX+MDC1 complex activates BRCA1 [SPIKE; PMID 18369654]
57. HDLBP (Vigilin) activates BRCA1 [SIGNOR; PMID 33941620]
58. HUWE1 (E3 ubiquitin-protein ligase HUWE1) inhibits BRCA1 [SIGNOR; PMID 24472556]
59. MAT1A (S-adenosylmethionine synthase isoform type-1) inhibits BRCA1 [SPIKE; PMID 17922032]
60. MCPH1 (Microcephalin) activates BRCA1 [SPIKE; PMID 15220350]
61. MTA1 (Metastasis-associated protein MTA1) inhibits BRCA1 [SPIKE; PMID 17922032]
62. PIAS1 (E3 SUMO-protein ligase PIAS1) activates BRCA1 [SPIKE; PMID 20016594]
63. PIAS4 (E3 SUMO-protein ligase PIAS4) activates BRCA1 [SPIKE; PMID 21113239]
64. RPS27A+UBE2A complex activates BRCA1 [SIGNOR; PMID 34199813]
65. RPS27A+UBE2B complex activates BRCA1 [SIGNOR; PMID 34199813]
66. RPS27A+UBE2C complex activates BRCA1 [SIGNOR; PMID 34199813]
67. RPS27A+UBE2D1 complex activates BRCA1 [SIGNOR; PMID 34199813]
68. RPS27A+UBE2D2 complex activates BRCA1 [SIGNOR; PMID 34199813]
69. RPS27A+UBE2D3 complex activates BRCA1 [SIGNOR; PMID 34199813]
70. RPS27A+UBE2D4 complex activates BRCA1 [SIGNOR; PMID 34199813]
71. RPS27A+UBE2E1 complex activates BRCA1 [SIGNOR; PMID 34199813]
72. RPS27A+UBE2E2 complex activates BRCA1 [SIGNOR; PMID 34199813]
73. RPS27A+UBE2E3 complex activates BRCA1 [SIGNOR; PMID 34199813]
74. RPS27A+UBE2G1 complex activates BRCA1 [SIGNOR; PMID 34199813]
75. RPS27A+UBE2G2 complex activates BRCA1 [SIGNOR; PMID 34199813]
76. RPS27A+UBE2H complex activates BRCA1 [SIGNOR; PMID 34199813]
77. RPS27A+UBE2I complex activates BRCA1 [SIGNOR; PMID 34199813]
78. RPS27A+UBE2J1 complex activates BRCA1 [SIGNOR; PMID 34199813]
79. RPS27A+UBE2J2 complex activates BRCA1 [SIGNOR; PMID 34199813]
80. RPS27A+UBE2K complex activates BRCA1 [SIGNOR; PMID 34199813]
81. RPS27A+UBE2L3 complex activates BRCA1 [SIGNOR; PMID 34199813]
82. RPS27A+UBE2L5 complex activates BRCA1 [SIGNOR; PMID 34199813]
83. RPS27A+UBE2L6 complex activates BRCA1 [SIGNOR; PMID 34199813]
84. RPS27A+UBE2M complex activates BRCA1 [SIGNOR; PMID 34199813]
85. RPS27A+UBE2N complex activates BRCA1 [SIGNOR; PMID 34199813]
86. RPS27A+UBE2NL complex activates BRCA1 [SIGNOR; PMID 34199813]
87. RPS27A+UBE2Q1 complex activates BRCA1 [SIGNOR; PMID 34199813]
88. RPS27A+UBE2Q2 complex activates BRCA1 [SIGNOR; PMID 34199813]
89. RPS27A+UBE2R2 complex activates BRCA1 [SIGNOR; PMID 34199813]
90. RPS27A+UBE2S complex activates BRCA1 [SIGNOR; PMID 34199813]
91. RPS27A+UBE2T complex activates BRCA1 [SIGNOR; PMID 34199813]
92. RPS27A+UBE2U complex activates BRCA1 [SIGNOR; PMID 34199813]
93. RPS27A+UBE2V1 complex activates BRCA1 [SIGNOR; PMID 34199813]
94. RPS27A+UBE2V2 complex activates BRCA1 [SIGNOR; PMID 34199813]
95. RPS27A+UBE2W complex activates BRCA1 [SIGNOR; PMID 34199813]
96. RPS27A+UBE2Z complex activates BRCA1 [SIGNOR; PMID 34199813]
97. UBA52+UBE2A complex activates BRCA1 [SIGNOR; PMID 34199813]
98. UBA52+UBE2B complex activates BRCA1 [SIGNOR; PMID 34199813]
99. UBA52+UBE2C complex activates BRCA1 [SIGNOR; PMID 34199813]
100. UBA52+UBE2D1 complex activates BRCA1 [SIGNOR; PMID 34199813]
101. UBA52+UBE2D2 complex activates BRCA1 [SIGNOR; PMID 34199813]
102. UBA52+UBE2D3 complex activates BRCA1 [SIGNOR; PMID 34199813]
103. UBA52+UBE2D4 complex activates BRCA1 [SIGNOR; PMID 34199813]
104. UBA52+UBE2E1 complex activates BRCA1 [SIGNOR; PMID 34199813]
105. UBA52+UBE2E2 complex activates BRCA1 [SIGNOR; PMID 34199813]
106. UBA52+UBE2E3 complex activates BRCA1 [SIGNOR; PMID 34199813]
107. UBA52+UBE2G1 complex activates BRCA1 [SIGNOR; PMID 34199813]
108. UBA52+UBE2G2 complex activates BRCA1 [SIGNOR; PMID 34199813]
109. UBA52+UBE2H complex activates BRCA1 [SIGNOR; PMID 34199813]
110. UBA52+UBE2I complex activates BRCA1 [SIGNOR; PMID 34199813]
111. UBA52+UBE2J1 complex activates BRCA1 [SIGNOR; PMID 34199813]
112. UBA52+UBE2J2 complex activates BRCA1 [SIGNOR; PMID 34199813]
113. UBA52+UBE2K complex activates BRCA1 [SIGNOR; PMID 34199813]
114. UBA52+UBE2L3 complex activates BRCA1 [SIGNOR; PMID 34199813]
115. UBA52+UBE2L5 complex activates BRCA1 [SIGNOR; PMID 34199813]
116. UBA52+UBE2L6 complex activates BRCA1 [SIGNOR; PMID 34199813]
117. UBA52+UBE2M complex activates BRCA1 [SIGNOR; PMID 34199813]
118. UBA52+UBE2N complex activates BRCA1 [SIGNOR; PMID 34199813]
119. UBA52+UBE2NL complex activates BRCA1 [SIGNOR; PMID 34199813]
120. UBA52+UBE2Q1 complex activates BRCA1 [SIGNOR; PMID 34199813]
121. UBA52+UBE2Q2 complex activates BRCA1 [SIGNOR; PMID 34199813]
122. UBA52+UBE2R2 complex activates BRCA1 [SIGNOR; PMID 34199813]
123. UBA52+UBE2S complex activates BRCA1 [SIGNOR; PMID 34199813]
124. UBA52+UBE2T complex activates BRCA1 [SIGNOR; PMID 34199813]
125. UBA52+UBE2U complex activates BRCA1 [SIGNOR; PMID 34199813]
126. UBA52+UBE2V1 complex activates BRCA1 [SIGNOR; PMID 34199813]
127. UBA52+UBE2V2 complex activates BRCA1 [SIGNOR; PMID 34199813]
128. UBA52+UBE2W complex activates BRCA1 [SIGNOR; PMID 34199813]
129. UBA52+UBE2Z complex activates BRCA1 [SIGNOR; PMID 34199813]
130. UBB+UBE2A complex activates BRCA1 [SIGNOR; PMID 34199813]
131. UBB+UBE2B complex activates BRCA1 [SIGNOR; PMID 34199813]
132. UBB+UBE2C complex activates BRCA1 [SIGNOR; PMID 34199813]
133. UBB+UBE2D1 complex activates BRCA1 [SIGNOR; PMID 34199813]
134. UBB+UBE2D2 complex activates BRCA1 [SIGNOR; PMID 34199813]
135. UBB+UBE2D3 complex activates BRCA1 [SIGNOR; PMID 34199813]
136. UBB+UBE2D4 complex activates BRCA1 [SIGNOR; PMID 34199813]
137. UBB+UBE2E1 complex activates BRCA1 [SIGNOR; PMID 34199813]
138. UBB+UBE2E2 complex activates BRCA1 [SIGNOR; PMID 34199813]
139. UBB+UBE2E3 complex activates BRCA1 [SIGNOR; PMID 34199813]
140. UBB+UBE2G1 complex activates BRCA1 [SIGNOR; PMID 34199813]
141. UBB+UBE2G2 complex activates BRCA1 [SIGNOR; PMID 34199813]
142. UBB+UBE2H complex activates BRCA1 [SIGNOR; PMID 34199813]
143. UBB+UBE2I complex activates BRCA1 [SIGNOR; PMID 34199813]
144. UBB+UBE2J1 complex activates BRCA1 [SIGNOR; PMID 34199813]
145. UBB+UBE2J2 complex activates BRCA1 [SIGNOR; PMID 34199813]
146. UBB+UBE2K complex activates BRCA1 [SIGNOR; PMID 34199813]
147. UBB+UBE2L3 complex activates BRCA1 [SIGNOR; PMID 34199813]
148. UBB+UBE2L5 complex activates BRCA1 [SIGNOR; PMID 34199813]
149. UBB+UBE2L6 complex activates BRCA1 [SIGNOR; PMID 34199813]
150. UBB+UBE2M complex activates BRCA1 [SIGNOR; PMID 34199813]
151. UBB+UBE2N complex activates BRCA1 [SIGNOR; PMID 34199813]
152. UBB+UBE2NL complex activates BRCA1 [SIGNOR; PMID 34199813]
153. UBB+UBE2Q1 complex activates BRCA1 [SIGNOR; PMID 34199813]
154. UBB+UBE2Q2 complex activates BRCA1 [SIGNOR; PMID 34199813]
155. UBB+UBE2R2 complex activates BRCA1 [SIGNOR; PMID 34199813]
156. UBB+UBE2S complex activates BRCA1 [SIGNOR; PMID 34199813]
157. UBB+UBE2T complex activates BRCA1 [SIGNOR; PMID 34199813]
158. UBB+UBE2U complex activates BRCA1 [SIGNOR; PMID 34199813]
159. UBB+UBE2V1 complex activates BRCA1 [SIGNOR; PMID 34199813]
160. UBB+UBE2V2 complex activates BRCA1 [SIGNOR; PMID 34199813]
161. UBB+UBE2W complex activates BRCA1 [SIGNOR; PMID 34199813]
162. UBB+UBE2Z complex activates BRCA1 [SIGNOR; PMID 34199813]
163. UBC+UBE2A complex activates BRCA1 [SIGNOR; PMID 34199813]
164. UBC+UBE2B complex activates BRCA1 [SIGNOR; PMID 34199813]
165. UBC+UBE2C complex activates BRCA1 [SIGNOR; PMID 34199813]
166. UBC+UBE2D1 complex activates BRCA1 [SIGNOR; PMID 34199813]
167. UBC+UBE2D2 complex activates BRCA1 [SIGNOR; PMID 34199813]
168. UBC+UBE2D3 complex activates BRCA1 [SIGNOR; PMID 34199813]
169. UBC+UBE2D4 complex activates BRCA1 [SIGNOR; PMID 34199813]
170. UBC+UBE2E1 complex activates BRCA1 [SIGNOR; PMID 34199813]
171. UBC+UBE2E2 complex activates BRCA1 [SIGNOR; PMID 34199813]
172. UBC+UBE2E3 complex activates BRCA1 [SIGNOR; PMID 34199813]
173. UBC+UBE2G1 complex activates BRCA1 [SIGNOR; PMID 34199813]
174. UBC+UBE2G2 complex activates BRCA1 [SIGNOR; PMID 34199813]
175. UBC+UBE2H complex activates BRCA1 [SIGNOR; PMID 34199813]
176. UBC+UBE2I complex activates BRCA1 [SIGNOR; PMID 34199813]
177. UBC+UBE2J1 complex activates BRCA1 [SIGNOR; PMID 34199813]
178. UBC+UBE2J2 complex activates BRCA1 [SIGNOR; PMID 34199813]
179. UBC+UBE2K complex activates BRCA1 [SIGNOR; PMID 34199813]
180. UBC+UBE2L3 complex activates BRCA1 [SIGNOR; PMID 34199813]
181. UBC+UBE2L5 complex activates BRCA1 [SIGNOR; PMID 34199813]
182. UBC+UBE2L6 complex activates BRCA1 [SIGNOR; PMID 34199813]
183. UBC+UBE2M complex activates BRCA1 [SIGNOR; PMID 34199813]
184. UBC+UBE2N complex activates BRCA1 [SIGNOR; PMID 34199813]
185. UBC+UBE2NL complex activates BRCA1 [SIGNOR; PMID 34199813]
186. UBC+UBE2Q1 complex activates BRCA1 [SIGNOR; PMID 34199813]
187. UBC+UBE2Q2 complex activates BRCA1 [SIGNOR; PMID 34199813]
188. UBC+UBE2R2 complex activates BRCA1 [SIGNOR; PMID 34199813]
189. UBC+UBE2S complex activates BRCA1 [SIGNOR; PMID 34199813]
190. UBC+UBE2T complex activates BRCA1 [SIGNOR; PMID 34199813]
191. UBC+UBE2U complex activates BRCA1 [SIGNOR; PMID 34199813]
192. UBC+UBE2V1 complex activates BRCA1 [SIGNOR; PMID 34199813]
193. UBC+UBE2V2 complex activates BRCA1 [SIGNOR; PMID 34199813]
194. UBC+UBE2W complex activates BRCA1 [SIGNOR; PMID 34199813]
195. UBC+UBE2Z complex activates BRCA1 [SIGNOR; PMID 34199813]
196. Signalling regulators without a cited paper, each acts on BRCA1: CHEK2 [iPTMnet]; PDK1 [HPRD, PhosphoSite, phosphoELM]
197. Signalling regulators without a cited paper, each activates BRCA1: ECM1, TREX1, UBE2T [Wang]; MAPK8, PLK3, PRKG1 [PhosphoNetworks, Wang]
198. Signalling regulators without a cited paper, each inhibits BRCA1: RBL1, RBL2, TFDP1, TFDP2 [Wang]
199. TP53 (Cellular tumor antigen p53) represses transcription of BRCA1 [ARACNe-GTEx, ExTRI, GEREDB, RegNetwork, TFactS, TRED, TRRUST, DoRothEA confidence A; PMID 10597265, 10884389, 11003642, 11295099, 11384963, 11431698, 11782367, 12024039, 12170778, 12549011, 12802282, 14710355, 15735697, 16229810, 16357511, 17993233, 18208621, 18625847, 19882681, 21245169, 21742769, 9582019, 9619832]
200. MYC (Myc proto-oncogene protein) induces transcription of BRCA1 [ENCODE-distal, ExTRI, IntAct, TFactS, DoRothEA confidence A; PMID 10375022, 11916966, 11983916, 12032322, 12646176, 19882681, 20940401, 21668996]
201. E2F1 (Transcription factor E2F1) activates (majority of sources) or inhibits BRCA1 [ARACNe-GTEx, DoRothEA-A, ENCODE-distal, ExTRI, FANTOM4, HOCOMOCO, HTRI, HTRIdb, NTNU.Curated, Pavlidis2021, TFactS, TRRUST, DoRothEA confidence A; PMID 10660629, 17106239, 18660752, 19466541, 20068145, 23108140, 23285190]
202. E2F4 (Transcription factor E2F4) inhibits (majority of sources) or activates BRCA1 [DoRothEA-A, ENCODE-distal, ExTRI, FANTOM4, HTRI, HTRIdb, NTNU.Curated, PAZAR, RegNetwork, TFactS, TRED, TRRUST, DoRothEA confidence A; PMID 17001309, 17106239, 17531812, 20133863, 20818429, 21701264, 23108140]
203. FOSB+JUN complex induces transcription of BRCA1 [ExTRI, NTNU.Curated, TRRUST; PMID 16229810, 16489025, 17434164, 18377656, 23339184, 9032395]
204. FOSB+JUNB complex induces transcription of BRCA1 [ExTRI, NTNU.Curated, TRRUST; PMID 16229810, 16489025, 17434164, 18377656, 23339184, 9032395]
205. FOSB+JUND complex induces transcription of BRCA1 [ExTRI, NTNU.Curated, TRRUST; PMID 16229810, 16489025, 17434164, 18377656, 23339184, 9032395]
206. FOSL1+JUN complex induces transcription of BRCA1 [ExTRI, NTNU.Curated, TRRUST; PMID 16229810, 16489025, 17434164, 18377656, 23339184, 9032395]
207. FOSL1+JUNB complex induces transcription of BRCA1 [ExTRI, NTNU.Curated, TRRUST; PMID 16229810, 16489025, 17434164, 18377656, 23339184, 9032395]
208. FOSL1+JUND complex induces transcription of BRCA1 [ExTRI, NTNU.Curated, TRRUST; PMID 16229810, 16489025, 17434164, 18377656, 23339184, 9032395]
209. FOSL2+JUN complex induces transcription of BRCA1 [ExTRI, NTNU.Curated, TRRUST; PMID 16229810, 16489025, 17434164, 18377656, 23339184, 9032395]
210. FOSL2+JUNB complex induces transcription of BRCA1 [ExTRI, NTNU.Curated, TRRUST; PMID 16229810, 16489025, 17434164, 18377656, 23339184, 9032395]
211. FOSL2+JUND complex induces transcription of BRCA1 [ExTRI, NTNU.Curated, TRRUST; PMID 16229810, 16489025, 17434164, 18377656, 23339184, 9032395]
212. FOS+JUN complex induces transcription of BRCA1 [ExTRI, NTNU.Curated, TRRUST; PMID 16229810, 16489025, 17434164, 18377656, 23339184, 9032395]
213. FOS+JUNB complex induces transcription of BRCA1 [ExTRI, NTNU.Curated, TRRUST; PMID 16229810, 16489025, 17434164, 18377656, 23339184, 9032395]
214. FOS+JUND complex induces transcription of BRCA1 [ExTRI, NTNU.Curated, TRRUST; PMID 16229810, 16489025, 17434164, 18377656, 23339184, 9032395]
215. ID4 (DNA-binding protein inhibitor ID-4) represses transcription of BRCA1 [ExTRI, GEREDB, TRRUST; PMID 11136250, 12032322, 16582598, 17016441, 21194482, 24475217]
216. JUN complex induces transcription of BRCA1 [ExTRI, NTNU.Curated, TRRUST; PMID 16229810, 16489025, 17434164, 18377656, 23339184, 9032395]
217. JUNB complex induces transcription of BRCA1 [ExTRI, NTNU.Curated, TRRUST; PMID 16229810, 16489025, 17434164, 18377656, 23339184, 9032395]
218. JUNB+JUND complex induces transcription of BRCA1 [ExTRI, NTNU.Curated, TRRUST; PMID 16229810, 16489025, 17434164, 18377656, 23339184, 9032395]
219. JUND complex induces transcription of BRCA1 [ExTRI, NTNU.Curated, TRRUST; PMID 16229810, 16489025, 17434164, 18377656, 23339184, 9032395]
220. JUN+JUNB complex induces transcription of BRCA1 [ExTRI, NTNU.Curated, TRRUST; PMID 16229810, 16489025, 17434164, 18377656, 23339184, 9032395]
221. JUN+JUND complex induces transcription of BRCA1 [ExTRI, NTNU.Curated, TRRUST; PMID 16229810, 16489025, 17434164, 18377656, 23339184, 9032395]
222. AHR (Aryl hydrocarbon receptor) represses transcription of BRCA1 [ExTRI, NTNU.Curated, TRRUST, DoRothEA confidence D; PMID 11782367, 16489025, 18259752, 20631324, 22197621]
223. CREB1 (Cyclic AMP-responsive element-binding protein 1) induces transcription of BRCA1 [ExTRI, NTNU.Curated, ReMap, RegNetwork, TRED, DoRothEA confidence B; PMID 11704836, 18160048, 19882681, 23447579, 9528858]
224. DLX4 (Homeobox protein DLX-4) represses transcription of BRCA1 [ExTRI, TRRUST, DoRothEA confidence D; PMID 20818429, 20877436, 21914189, 23303449]

Intercellular roles and location: intracellular, transmembrane
SIGNOR pathways: Cell cycle: G2/M phase transition
NetPath pathways: Androgen receptor (AR); Transforming growth factor beta (TGF-beta) receptor